Pathway: lactose degradation
Organism: Streptococcus equi subsp. zooepidemicus (strain H70)

Class: Carbohydrate metabolism

Sub-pathway: D-galactose 6-phosphate and beta-D-glucose from lactose 6-phosphate
Step 1 of 1: 6-phospho-beta-galactosidase, gene lacG (SZO_15220), UniProt C0MDS5, EC 3.2.1.85
  a 6-phospho-beta-D-galactoside + H2O = D-galactose 6-phosphate + an alcohol [RHEA:24568]
  Evidence for the pathway: by sequence model
